Phosphoenolpyruvate-protein phosphotransferase (ptsI, b2416, UniProt P08839); also called Phosphotransferase system, enzyme I

Organism: Escherichia coli K-12 MG1655
EC: 2.7.3.9
Location: Cytoplasm
General function: Involved in transferase activity, transferring phosphorus-containing groups
Specific function: General (non sugar-specific) component of the phosphoenolpyruvate-dependent sugar phosphotransferase system (sugar PTS). This major carbohydrate active-transport system catalyzes the phosphorylation of incoming sugar substrates concomitantly with their translocation across the cell membrane. Enzyme I transfers the phosphoryl group from phosphoenolpyruvate (PEP) to the phosphoryl carrier protein (HPr)

Pathways:
Phosphotransferase system (PTS) (ec02060)

Reactions:
Phosphoenolpyruvic acid + Protein histidine <=> Pyruvic acid + Protein N(pi)-phospho-L-histidine

Metabolites:
2(alpha-D-Mannosyl)-D-glycerate; 2(alpha-D-Mannosyl-6-phosphate)-D-glycerate; Arbutin 6-phosphate; Ascorbic acid; Chitobiose; D-Fructose; D-Glucose; D-Maltose; D-Mannose; Diacetylchitobiose-6-phosphate; Dihydroxyacetone; Dihydroxyacetone phosphate; Fructose 1-phosphate; Fructose 6-phosphate; Galactitol; Galactitol 1-phosphate; Glucosamine; Glucosamine 6-phosphate; Glucose 6-phosphate; L-Ascorbate 6-phosphate; Maltose 6'-phosphate; Mannitol; Mannose 6-phosphate; N-Acetyl-D-glucosamine; N-Acetyl-D-Glucosamine 6-Phosphate; N-Acetyl-D-mannosamine 6-phosphate; N-Acetyl-D-muramoate; N-Acetylmannosamine; N-Acetylmuramic acid 6-phosphate; Phosphoenolpyruvic acid; Pyruvic acid; Sorbitol; Sorbitol-6-phosphate; Sucrose; Sucrose-6-phosphate; Trehalose; Trehalose 6-phosphate

Gene Ontology:
Component: cell part; cytoplasm; intracellular part
Function: catalytic activity; cation transmembrane transporter activity; cation:sugar symporter activity; ion transmembrane transporter activity; phosphoenolpyruvate-protein phosphotransferase activity; phosphotransferase activity, nitrogenous group as acceptor; solute:cation symporter activity; substrate-specific transmembrane transporter activity; sugar:hydrogen symporter activity; transferase activity; transferase activity, transferring phosphorus-containing groups; transmembrane transporter activity; transporter activity
Process: carbohydrate transport; cellular metabolic process; establishment of localization; metabolic process; phosphate metabolic process; phosphoenolpyruvate-dependent sugar phosphotransferase system; phosphorus metabolic process; phosphorylation; transport

References:
PMID 9278503, PMID 3290198, PMID 2457575, PMID 2411636, PMID 9054557, PMID 9541412, PMID 10048929, PMID 16738553, PMID 8805571, PMID 9298646, PMID 7876255, PMID 2960675, PMID 17053069, PMID 9205837